MNXR170800: 5-aminosalicylate:oxygen 1,2-oxidoreductase (ring-opening)

Reaction: 5-amino-2-hydroxybenzoate (MNXM19283) + O2 (MNXM735438) = H(+) (MNXM1) + (2Z,4E)-4-amino-6-oxohepta-2,4-dienedioate (MNXM46944)
Mass and charge balanced.
Compounds:
- 5-amino-2-hydroxybenzoate (MNXM19283; chebi:20551), C7H6NO3, charge -1, SMILES NC1=CC=C(O)C(C(=O)[O-])=C1
- O2 (MNXM735438; chebi:15379), O2, charge 0, SMILES O=O
- H(+) (MNXM1; mnx:PROTON), H, charge 1, SMILES [H+]
- (2Z,4E)-4-amino-6-oxohepta-2,4-dienedioate (MNXM46944; chebi:141047), C7H5NO5, charge -2, SMILES NC(/C=C\C(=O)[O-])=C/C(=O)C(=O)[O-]
EC numbers: 1.13.11.86 (5-aminosalicylate 1,2-dioxygenase)

The same reaction in each source database:
- KEGG R12147 (5-aminosalicylate:oxygen 1,2-oxidoreductase (ring-opening)): 5-Aminosalicylate + Oxygen <=> (2Z,4E)-4-Amino-6-oxohepta-2,4-dienedioate
- MetaCyc RXN-19523: 5-aminosalicylate + dioxygen => (2Z,4E)-4-amino-6-oxohepta-2,4-dienedioate
- Rhea 56840: 5-amino-2-hydroxybenzoate + O2 = (2Z,4E)-4-amino-6-oxohepta-2,4-dienedioate + H(+)
- ModelSEED rxn43702: O2 + 5-aminosalicylate = H+ + (2Z,4E)-4-amino-6-oxohepta-2,4-dienedioate
